MRPL43 (mitochondrial ribosomal protein L43)
Signalling relations curated in SPIKE. Organism: Homo sapiens.

- Interacts with: ARRB2 (Y2H) [PMID 17145710, 17353931]; DDX56 (IP) [PMID 17353931]; EIF1B (Y2H) [PMID 17145710]